Organism: Bos taurus
Type: enzyme
General function: Involved in calcium ion binding

Associated metabolites
Calcium

Protein: PCDH12 protein (gene PCDH12, UniProt A5D7V2, BMDBP02724)